Curated chemical-gene interactions, Comparative Toxicogenomics Database
Organism: Mus musculus

Interactions in context:
- SREBF2 protein affects the reaction [monobutyl phthalate results in increased abundance of the compound] (PMID 31705742)
- STARD4 protein affects the reaction [monobutyl phthalate results in increased abundance of the compound] (PMID 31705742)

Effects on cell and tissue processes:
- Anticholesteremic Agents inhibits the reaction [[[Dietary Fats co-treated with Dietary Sucrose] results in decreased cholesterol homeostasis] which results in decreased abundance of the compound], in Liver (PMID 28275691)
- [[Dietary Fats co-treated with Dietary Sucrose] results in decreased cholesterol homeostasis] which results in decreased abundance of the compound, in Liver (PMID 28275691)
- [[Dietary Fats co-treated with bisphenol AF] affects cholesterol metabolic process] which results in decreased abundance of the compound, in Liver (PMID 36632902)
- [[Dietary Fats co-treated with bisphenol F] affects cholesterol metabolic process] which results in decreased abundance of the compound, in Liver (PMID 36632902)
- [[Dietary Sucrose co-treated with Dietary Fats] affects cholesterol metabolic process] which results in increased abundance of the compound, in Serum (PMID 32784060)
- [2,3,7,8-tetrachlorodibenzofuran affects lipid metabolic process] which results in increased abundance of the compound, in Liver (PMID 39140734)
- AHR protein affects the reaction [[2,3,7,8-tetrachlorodibenzofuran affects lipid metabolic process] which results in increased abundance of the compound], in Liver (PMID 39140734)
- [diisononyl phthalate affects regulation of cholesterol metabolic process] which affects the abundance of the compound, in Liver, Plasma (PMID 33223173)
- [Lipofectamine results in increased regulation of lipid metabolic process] which results in increased abundance of the compound, in Hepatocytes, Cells, Cultured (PMID 26233687)

Compound: Cholesterol Esters (MeSH D002788)
